References for The Kaempferol Derivative Pore-forming (KDP) Family (TC 1.D.170)
============================================================

Daison, F.A., N. Kumar, S. Balakrishnan, K. Venugopal, S. Elango, and P. Sokkar. (2021). Molecular Dynamics Studies on the Bacterial Membrane Pore Formation by Small Molecule Antimicrobial Agents. J Chem Inf Model. [Epub: Ahead of Print]